# KSR1
Type: protein
Organism: Homo sapiens
Identifier: Q8IVT5
Protein name: Kinase suppressor of Ras 1

Targets:
- KSR1 up-regulates the activity of ARAF by binding. PMID 29433126
- KSR1 up-regulates the activity of BRAF by binding. PMID 29433126
- KSR1 up-regulates the activity of RAF1 by binding. PMID 29433126
- KSR1 up-regulates RAF1 by phosphorylation at Thr269. PMID 11134016